Organism: Pseudomonas aeruginosa PAO1
Location: Extracellular
General function: movement of cell or subcellular component, flagellum assembly, bacterial-type flagellum-dependent cell motility

Gene Ontology:
Component: Gram-negative-bacterium-type cell wall; bacterial-type flagellum basal body, rod
Process: movement of cell or subcellular component; flagellum assembly; bacterial-type flagellum-dependent cell motility

Protein: flagellar hook protein FlgE (flgE, PA1080)